ZBP1
Type: protein
Organism: Homo sapiens
Identifier: Q9H171
Protein name: Z-DNA-binding protein 1

Curated causal relations that act on it:
1. Z-RNA (stimulus) up-regulates the activity of ZBP1 by binding.
  Evidence (PMID 32200799; Mus musculus): Here, we show that replicating IAV generates Z-RNAs, which activate ZBP1 in the nucleus of infected cells. ZBP1 then initiates RIPK3-mediated MLKL activation in the nucleus, resulting in nuclear envelope disruption, leakage of DNA into the cytosol, and eventual necroptosis.